Phosphatidylethanolamine biosynthesis in Actinobacillus pleuropneumoniae serotype 3 (strain JL03)

Class: Phospholipid metabolism

Sub-pathway: phosphatidylethanolamine from CDP-diacylglycerol
Step 2 of 2: Phosphatidylserine decarboxylase proenzyme, gene psd (APJL_1432), UniProt B0BR01, EC 4.1.1.65
  a 1,2-diacyl-sn-glycero-3-phospho-L-serine + H(+) = a 1,2-diacyl-sn-glycero-3-phosphoethanolamine + CO2 [RHEA:20828]
  Cofactors: pyruvate
  Location: Cell membrane; Peripheral membrane protein
  Evidence for the pathway: by sequence model
